# ribosomal RNA
Type: small molecule
Organism: Homo sapiens
Identifier: CHEBI:18111

Targets:
ribosomal RNA (small molecule) is a component of B-WICH complex (complex). PMID 21559432